A KEGG ortholog group

Reactions catalysed:
* N-Acylsphingosine + H2O <=> Fatty acid + Sphingosine (R01494)
* Dihydroceramide + H2O <=> Fatty acid + Sphinganine (R06518)
* Phytoceramide + H2O <=> Fatty acid + Phytosphingosine (R06528)

Pathways:
* Sphingolipid metabolism (map00600)
* Metabolic pathways (map01100)
* Sphingolipid signaling pathway (map04071)

Modules:
* Sphingosine biosynthesis (M00099)

Functional classification:
* Enzymes > 3. Hydrolases > 3.5  Acting on carbon-nitrogen bonds, other than peptide bonds > 3.5.1  In linear amides > 3.5.1.23  ceramidase

This ortholog is neutral ceramidase.
KEGG ortholog K12349
Symbol: ASAH2
EC: 3.5.1.23

Genes in model organisms:
* Homo sapiens (human): ASAH2
* Mus musculus (house mouse): Asah2
* Drosophila melanogaster (fruit fly): CDase
* Arabidopsis thaliana (thale cress): AT1G07380, AT2G38010, AT5G58980
* Rattus norvegicus (rat): Asah2
* Danio rerio (zebrafish): asah2
* Oryza sativa japonica (Japanese rice): N-CDase
* Mycobacterium tuberculosis H37Rv: Rv0669c
* Pseudomonas aeruginosa PAO1: PA0845

Cross-references:
* GO: 0017040

References:
* Osawa Y et al. Roles for C16-ceramide and sphingosine 1-phosphate in regulating hepatocyte apoptosis in response to tumor necrosis factor-alpha. J Biol Chem 280:27879-87 (2005) doi:10.1074/jbc.M503002200
